Pathway figure: Schematic diagram shows the proposed mechanism by which the Hippo pathway regulates cervical cancer
Paper: The HIPPO pathway in gynecological malignancies. Dongying Wang, et al. Am J Cancer Res. 2020;10(2):610-629. PMC7061741, F4
Text mining of the figure suggests these Homo sapiens genes: AREG, TGFA, EGFR, LATS1, LATS2, PTPN14

Caption: A schematic diagram shows the proposed mechanism by which the Hippo pathway regulates cervical cancer. In cervical cancer cells, nuclear accumulation of YAP protein stimulates the expression of EGF-like ligands, such as TGF-α and AREG, which in turn activates EGFR and inhibits LATS 1/2 and MOB1 binding and further phosphorylation. Activated YAP activates transcription factors and induces the expression of growth factors, such as TGF-α and AREG, thereby promoting the growth of cervical cancer. HPV E6/E7 oncoproteins maintain YAP protein levels in cervical cancer cells by preventing the degradation of proteasome-dependent YAP. Accordingly, the high expression of YAP further promotes persistent HPV infection by upregulating putative HPV membrane receptor molecules and suppressing innate immunity in host cells.
